MNXR197427: 2-hydroxy-6-oxonona-2,4-dienedioate hydrolase

Reaction: (2Z)-2-hydroxypenta-2,4-dienoate (MNXM1364412) + H(+) (MNXM1) + succinate (MNXM25) = (2Z,4E)-2-hydroxy-6-oxonona-2,4-dienedioate (MNXM1364441) + H2O (WATER)
Mass and charge balanced.
Compounds:
- (2Z)-2-hydroxypenta-2,4-dienoate (MNXM1364412; chebi:67152), C5H5O3, charge -1, SMILES C=C/C=C(\O)C(=O)[O-]
- H(+) (MNXM1; mnx:PROTON), H, charge 1, SMILES [H+]
- succinate (MNXM25; chebi:30031), C4H4O4, charge -2, SMILES O=C([O-])CCC(=O)[O-]
- (2Z,4E)-2-hydroxy-6-oxonona-2,4-dienedioate (MNXM1364441; chebi:66887), C9H8O6, charge -2, SMILES O=C([O-])CCC(=O)/C=C/C=C(\O)C(=O)[O-]
- H2O (WATER; mnx:WATER), H2O, charge 0, SMILES [H]O[H]
EC numbers: 3.7.1.14 (2-hydroxy-6-oxonona-2,4-dienedioate hydrolase)

The same reaction in each source database:
- MetaCyc MHPCHYDROL-RXN: (2Z,4E)-2-hydroxy-6-oxonona-2,4-diene-1,9-dioate + H2O => (2Z)-2-hydroxypenta-2,4-dienoate + succinate + H+
- Rhea 34187: (2Z,4E)-2-hydroxy-6-oxonona-2,4-dienedioate + H2O = (2Z)-2-hydroxypenta-2,4-dienoate + succinate + H(+)
